Relations of Homo sapiens 1-hydroxymidazolam in Comparative Toxicogenomics Database, through Pathway Commons

1-hydroxymidazolam is produced from midazolam.